Major facilitator superfamily, Sodium/anion cotransporter
Organism: Homo sapiens
Source: UniProt family, family

Members (9):
- SLC17A1, SLC17A2, SLC17A3, SLC17A4, SLC17A5, SLC17A6, SLC17A7, SLC17A8, SLC17A9